Compound: Hemoglobin
KEGG compound C01708

Reactions
Hemoglobin + Oxygen <=> Oxyhemoglobin (R03682)
Hemoglobin <=> Globin + Heme (R03684)

Pathways
Porphyrin metabolism (map00860)
Metabolic pathways (map01100)
Biosynthesis of secondary metabolites (map01110)

Comment
Generic compound in reaction hierarchy

Cross-references
CAS: 9008-02-0
PubChem: 4846
ChEBI: 5656
J-GLOBAL: J209.188G
